MPP3: innate immunity interactions
Curated in InnateDB. Organism: Homo sapiens.

- APP physically associates with MPP3 (physical association). protein array, PMID 21832049